Pathway figure: Purines: From Diagnostic Biomarkers to Therapeutic Agents in Brain Injury
Paper: Purines: From Diagnostic Biomarkers to Therapeutic Agents in Brain Injury. Bruno G. Frenguelli, et al. Neurosci Bull. 2020 Nov;36(11):1315-1326. PMC7674544, F2

Caption: Purine salvage and adenine nucleotide synthesis. ATP breakdown results in the production of the purine nucleosides adenosine (Ado) and inosine (Ino) and the nucleobase hypoxanthine (Hx) which are lost from the brain into the blood; see [, ] and Figure for human data. Purine salvage (blue arrows) restores adenine nucleotide levels directly via APRT (adenine phosphoribosyltransferase; adenine to AMP) and indirectly via HPRT [hypoxanthine phosphoribosyltransferase; hypoxanthine to inosine monophosphate (IMP)]. This reaction requires PRPP (phosphoribosyl pyrophosphate), which is produced from the ribose-5-phosphate (Rib-5-P) that emerges from the pentose phosphate pathway. Ribose-5-phosphate can also be formed via isomerization of adenosine- and inosine-derived ribose-1-phosphate, or directly from D-ribose by ribokinase thereby increasing PRPP levels. Adenine and D-ribose feed into the salvage pathway and increase tissue AMP and hence ATP levels via mitochondrial and non-mitochondrial routes (cytoplasmic adenylate kinases). Importantly, mitochondria rely on salvage-derived ADP for ATP production. Allopurinol inhibits xanthine oxidase and prevents the breakdown of hypoxanthine to xanthine (X), and from xanthine to uric acid (UA) providing more hypoxanthine for salvage and additionally reducing the production of H2O2-derived reactive oxygen species. Adenine supplementation is preferred over hypoxanthine as the former is: (i) less of a substrate for xanthine oxidase than hypoxanthine by a factor of 20 [], thereby making more substrate available for the PSP and limiting H2O2 production; (ii) prevented from being converted to an insoluble metabolite (2,8-dihydroxyadenine) by allopurinol, (iii) requires only one enzyme to be converted into a usable adenine nucleotide (AMP), whereas hypoxanthine requires three, and (iv) adenine is already in use in man in blood transfusion products where it promotes the synthesis and maintenance of ATP in erythrocytes via the purine salvage pathway. Adenine is readily transported into the brain via SLC29 equilibrative nucleoside transporters. A fuller account can be found in [].
